# C8x-C8y:*-O1a:C8x+C8y-C8x+C8y; C8y-C8y:S4a+*-*+O1a:C8x+C8x-C8x+C8y
KEGG reaction class RC00570 (atom-type changes at the reaction centre, the different atoms and the matched atoms)

## Substrate-product pairs
- 3,4-Dihydroxybenzoate / 4-Sulfobenzoate
- Toluene-4-sulfonate / 4-Methylcatechol

## Reactions
- 4-Sulfobenzoate + Oxygen + NADH + H+ <=> 3,4-Dihydroxybenzoate + Sulfite + NAD+ (R01636)
- Toluene-4-sulfonate + Oxygen + NADH + H+ <=> 4-Methylcatechol + Sulfite + NAD+ (R05294)

## Pathways
- Toluene degradation (rn00623)
- Metabolic pathways (rn01100)
- Microbial metabolism in diverse environments (rn01120)

## Orthologs
- 2-aminobenzenesulfonate 2,3-dioxygenase subunit alpha [EC:1.14.12.14] (K15766)
- 2-aminobenzenesulfonate 2,3-dioxygenase subunit beta [EC:1.14.12.14] (K15767)
